Pathway figure: Illustrates the PI3K/AKT/mTOR signaling pathway and its therapeutic inhibition in cancer, particularly in Lung Cancer harbouring PIK3CA mutations (encoding the p110A catalytic subunit of PI3KA)
Paper: Natural products as kinase inhibitors in lung cancer: molecular mechanisms, therapeutic potential, and clinical trials. Adil Farooq Wali, et al. Front Pharmacol. 2026 Feb 25;17(NA). PMC12975763, F4
Text mining of the figure suggests these Homo sapiens genes: MTOR, EGF, FOXO3, BAD

Caption: Illustrates the PI3K/AKT/mTOR signaling pathway and its therapeutic inhibition in cancer, particularly in Lung Cancer harbouring PIK3CA mutations (encoding the p110α catalytic subunit of PI3Kα). Activation of this pathway via growth factors such as EGF (Epidermal Growth Factor) and IGF (Insulin-like Growth Factor) promotes tumor cell survival, proliferation, and drug resistance. Key nodes are targeted by specific inhibitors: Alpelisib and Buparlisib inhibit PI3K activity; Capivasertib and Ipatasertib block AKT; and Everolimus and Temsirolimus inhibit mTOR function. Downstream effects include reduced phosphorylation of BAD (a pro-apoptotic protein), thereby inhibiting apoptosis, and modulation of p70S6, 4EBP1, and S6K to affect protein synthesis. Inhibition of mTOR also impacts FOXO3 activity, influencing drug resistance. Collectively, these inhibitors disrupt critical signaling events driving cancer progression, offering potential for targeted therapeutic strategies. Created in https://BioRender.com Abbreviations: AKT, protein kinase B; FOXO3, forkhead box O3; IGF, insulin-like growth factor; PI3K, phosphoinositide 3-kinase; mTOR, mechanistic target of rapamycin
